# A0A0G2JE70
Organism: Mus musculus

Ligands in cell-cell communication lists:
Cntn2 (Contactin-2): listed by OmniPath ligrecextra; PMID 12975355, 27621318, 28533267